MMS22L
Organism: Homo sapiens
Identifier: Q6ZRQ5
Protein name: Protein MMS22-like

Regulation collected from pathway and interaction resources:
AR (Androgen receptor) regulates transcription of MMS22L [HTRIdb; PMID 20610535]
E2F4 (Transcription factor E2F4) regulates transcription of MMS22L [HTRIdb, PAZAR, ReMap, DoRothEA confidence B; PMID 17531812]
Binding partners, no direction known: ASF1B [HINT, IntAct; PMID 17353931, 33961781]

Intercellular roles and location: intracellular, transmembrane